MNXR172232: acetate--CoA ligase (ADP-forming)

Reaction: GDP (MNXM1103285) + acetyl-CoA (MNXM1104266) + phosphate (MNXM9) = GTP (MNXM1103553) + acetate (MNXM26) + CoA (MNXM727276)
Mass and charge balanced.
Compounds:
- GDP (MNXM1103285; chebi:58189), C10H12N5O11P2, charge -3, SMILES NC1=NC2=C(N=CN2[C@@H]2O[C@H](COP(=O)([O-])OP(=O)([O-])[O-])[C@@H](O)[C@H]2O)C(=O)N1
- acetyl-CoA (MNXM1104266; chebi:57288), C23H34N7O17P3S, charge -4, SMILES CC(=O)SCCNC(=O)CCNC(=O)[C@H](O)C(C)(C)COP(=O)([O-])OP(=O)([O-])OC[C@H]1O[C@@H](N2C=NC3=C2N=CN=C3N)[C@H](O)[C@@H]1OP(=O)([O-])[O-]
- phosphate (MNXM9; chebi:43474), HO4P, charge -2, SMILES [H]OP(=O)([O-])[O-]
- GTP (MNXM1103553; chebi:37565), C10H12N5O14P3, charge -4, SMILES NC1=NC2=C(N=CN2[C@@H]2O[C@H](COP(=O)([O-])OP(=O)([O-])OP(=O)([O-])[O-])[C@@H](O)[C@H]2O)C(=O)N1
- acetate (MNXM26; chebi:30089), C2H3O2, charge -1, SMILES CC(=O)[O-]
- CoA (MNXM727276; chebi:57287), C21H32N7O16P3S, charge -4, SMILES CC(C)(COP(=O)([O-])OP(=O)([O-])OC[C@H]1O[C@@H](N2C=NC3=C2N=CN=C3N)[C@H](O)[C@@H]1OP(=O)([O-])[O-])[C@@H](O)C(=O)NCCC(=O)NCCS
EC numbers: 6.2.1.13 (acetate--CoA ligase (ADP-forming))

The same reaction in each source database:
- SABIO-RK 14345: Phosphate + Acetyl-CoA + GDP = Coenzyme A + Acetate + GTP
